MNXR174444: oviductin

Reaction: MONOMER-13622 = MONOMER-13623 + Peptides
Not balanced or not checked.
Compounds:
- MONOMER-13622 (MNXM570832; seedM:cpd27480)
- MONOMER-13623 (MNXM570833; seedM:cpd27481)
- Peptides (MNXM588971; seedM:cpd27839), *, charge 0, SMILES [*]
EC numbers: 3.4.21.120 (oviductin)

The same reaction in each source database:
- ModelSEED rxn18089 (oviductin; 3.4.21.120-RXN.c; oviductal protease): MONOMER-13622 = MONOMER-13623 + Peptides
